EC 3.4.24.80: membrane-type matrix metalloproteinase-1 (BRENDA) (part 10 of 11)
Reaction: endopeptidase activity. Activates progelatinase A by cleavage of the propeptide at Asn37-/-Leu. Other bonds hydrolysed include Gly35-/-Ile in the propeptide of collagenase 3, and Asn341-/-Phe, Asp441-/-Leu and Gln354-/-Thr in the aggrecan interglobular domain

Names used:
- MMP-14 is a member of matrix metalloproteinase family; Homo sapiens [Crispi 2009]
- ectMMP-14 (ectodomain of MT1-MMP); Homo sapiens [Gioia 2007]
- gelatinase A; Homo sapiens [Gioia 2010]
- interstitial MT1-MMP; Sus scrofa [Deschamps 2008]
- matrix metalloproteinase 14; Homo sapiens, Mus musculus [Tam 2004, Sounni 2010, Crispi 2009, Gioia 2010, Majali-Martinez 2017]
- matrix metalloproteinase-14; Homo sapiens [Hwang 2006, Feng 2010, Hawinkels 2010, Naseh 2016]
- membrane type 1 matrix; Homo sapiens [Cerofolini 2016]
- membrane type 1 matrix metalloproteinase; Homo sapiens, Xenopus laevis, Sus scrofa, Mus musculus, Rattus norvegicus [Toth 2005, Hurst 2005, Takino 2004, Hasebe 2006, Deschamps 2005, Sounni 2004, Cao 2004, Munshi 2004, Deschamps 2008, Atkinson 2007, Alvarado 2008, Itoh 2006a, Egawa 2006, Cao 2008, Barbolina 2007, Shields 2011, Eisenach 2012, Ogata 2014, Yang 2013, Woskowicz 2013, Birukawa 2014, Ma 2014, Nishihara 2015, Sathyamoorthy 2015, Gaublomme 2014]
- membrane type 1 matrix metalloproteinase; further papers [Assent 2015, Cuffaro 2019]
- membrane type 1 MMP; Homo sapiens, Bos taurus [Takino 2004, Nisato 2005]
- membrane type 1-matrix metalloproteinase; Homo sapiens, Rattus norvegicus, Mus musculus [Hurst 2004, Wu 2004, Manase 2006, Arroyo 2007, Basile 2007, Ip 2007, Barbolina 2008, Laudanski 2010, Koshikawa 2010, Decaneto 2015]
- membrane type 1-MMP; Homo sapiens [Munshi 2004]
- membrane type I MMP; Homo sapiens [Decaneto 2017]
- membrane type matrix metalloproteinase; Mus musculus, Homo sapiens [Liu 2010]
- membrane type MMP-1; Xenopus laevis, Sus scrofa [Hasebe 2006, Deschamps 2005]
- membrane type MT1-MMP; Homo sapiens [Tam 2004]
- membrane type-1 matrix metalloprotease; Homo sapiens, Rattus norvegicus, Mus musculus [Mazzone 2004, Overland 2015]
- membrane type-1 matrix metalloproteinase; Homo sapiens, Mus musculus [Lee 2003, Rozanov 2005, Savinov 2005, Li 2019, Fan 2016, Ikonomidis 2017]
- membrane type-1 MMP; Mus musculus [Ikonomidis 2017]
- membrane type-I matrix metalloproteinase; Homo sapiens, Rattus norvegicus [Chiu 2009]
- membrane type-I MMP; Homo sapiens, Rattus norvegicus [Chiu 2009]
- membrane-anchored matrix metalloproteinase 14; Mus musculus [Feinberg 2016]
- membrane-type 1 matrix metalloproteinase; Homo sapiens, Danio rerio [Wu 2007, Lee 2007, Kudo 2007, Coyle 2008, Lee 2006, Itoh 2006b, Langlois 2007, Hawinkels 2010, Nguyen 2011, Guo 2012, Majkowska 2017, Butler 2017]
- membrane-type 1 matrix metalloproteinase 1; Homo sapiens [Niiya 2009]
- membrane-type 1 MMP; Homo sapiens [Domoto 2012]
- membrane-type 1-matrix metalloproteinase; Homo sapiens [Sithu 2007]
- membrane-type I matrix metalloproteinase; Homo sapiens [Tassone 2015]
- membrane-type matrix metalloproteinase-1; Mus musculus, Homo sapiens [Sato 2010, Koshikawa 2011]
- membrane-type MMP; Homo sapiens [Kaner 2009]
- metalloproteinase; Homo sapiens [Cerofolini 2016]
- MMP-14; Homo sapiens, Mus musculus, Rattus norvegicus, Macaca fascicularis [Hurst 2004, Minond 2004, Munshi 2004, Hwang 2006, Bai 2005, Egawa 2006, Lee 2006, Itoh 2006b, Devy 2009, Park 2008, Kolodziej 2010, Feng 2010, Laudanski 2010, Gawden-Bone 2010, Kaner 2009, Crispi 2009, Gioia 2010, Sathyamoorthy 2015, Decaneto 2015, Decaneto 2017]
- MMP-2; Homo sapiens [Gioia 2010]
- MMP-8; Homo sapiens [Cuadrado 2009]
- MMP14; Homo sapiens, Danio rerio, Mus musculus, Rattus norvegicus [Wu 2007, Coyle 2008, Itoh 2006a, Basile 2007, Sounni 2010, Liu 2010, Hawinkels 2010, Koshikawa 2010, Eisenach 2012, Cork 2012, Feinberg 2016, de Vos 2018, Majali-Martinez 2017, Fan 2016, Overland 2015, Ikonomidis 2017, Butler 2017, Naseh 2016]
- mmp14a; Danio rerio [de Vos 2018]
- mmp14b; Danio rerio [de Vos 2018]
- MT-MMP1; Homo sapiens [Itoh 2001]
- MT1-MMP; Homo sapiens, Bos taurus, Xenopus laevis, Sus scrofa, Mus musculus, Danio rerio, Rattus norvegicus [Dong 2005, Hurst 2004, Toth 2005, Hurst 2005, Minond 2004, Takino 2004, Nisato 2005, Hasebe 2006, Deschamps 2005, Rozanov 2005, Sounni 2004, Cao 2004, Munshi 2004, Tam 2004, Wu 2004, Savinov 2005, Mazzone 2004, Deschamps 2008, Atkinson 2007, Wu 2007, Lee 2007, Kudo 2007, Arroyo 2007, Alvarado 2008, Coyle 2008]
- MT1-MMP; further papers [Itoh 2006a, Egawa 2006, Basile 2007, Currie 2007, Cao 2008, Gioia 2007, Lee 2006, Itoh 2006b, Langlois 2007, Ip 2007, Barbolina 2008, Zhang 2006, Barbolina 2007, Schram 2008, Prinzen 2009, Kolodziej 2010, Sato 2010, Laudanski 2010, Niiya 2009, Hawinkels 2010, Koshikawa 2010, Koshikawa 2011, Shields 2011, Eisenach 2012, Nguyen 2011]
- MT1-MMP; further papers [Ogata 2014, Yang 2013, Domoto 2012, Guo 2012, Woskowicz 2013, Birukawa 2014, Ma 2014, Tassone 2015, Sathyamoorthy 2015, Gaublomme 2014, Assent 2015, Li 2019, Cuffaro 2019, Decaneto 2015, Pahwa 2019, Feinberg 2016, Fan 2016, Overland 2015, Majkowska 2017, Sakr 2018, Ikonomidis 2017, Butler 2017, Decaneto 2017, Cerofolini 2016]
- MT1-MMP/MMP-14; Rattus norvegicus [Nishihara 2015]
- MT1-MPP; Homo sapiens [Lee 2003]
- MTI-MMP; Rattus norvegicus [Manase 2006]
- pericellular collagenase; Homo sapiens [Cerofolini 2016]
- sMT1-MMP; Homo sapiens [Pahwa 2019]

References:
[Lee 2003] Lee, M.H.; Rapti, M.; Murphy, G. Unveiling the surface epitopes that render tissue inhibitor of metalloproteinase-1 inactive against membrane type 1-matrix metalloproteinase (2003), J. Biol. Chem., 278, 40224-40230.
[Dong 2005] Dong, Z.; Bonfil, R.D.; Chinni, S.; Deng, X.; Trindade Filho, J.C.; Bernardo, M.; Vaishampayan, U.; Che, M.; Sloane, B.F.; Sheng, S.; Fridman, R.; Cher, M.L. Matrix metalloproteinase activity and osteoclasts in experimental prostate cancer bone metastasis tissue (2005), Am. J. Pathol., 166, 1173-1186.
[Hurst 2004] Hurst, D.R.; Schwartz, M.A.; Ghaffari, M.A.; Jin, Y.; Tschesche, H.; Fields, G.B.; Sang, Q.A. Catalytic- and ecto-domains of membrane type 1-matrix metalloproteinase have similar inhibition profiles but distinct endopeptidase activities (2004), Biochem. J., 377, 775-779.
[Toth 2005] Toth, M.; Osenkowski, P.; Hesek, D.; Brown, S.; Meroueh, S.; Sakr, W.; Mobashery, S.; Fridman, R. Cleavage at the stem region releases an active ectodomain of the membrane type 1 matrix metalloproteinase (2005), Biochem. J., 387, 497-506.
[Hurst 2005] Hurst, D.R.; Schwartz, M.A.; Jin, Y.; Ghaffari, M.A.; Kozarekar, P.; Cao, J.; Sang, Q.X. Inhibition of enzyme activity of and cell-mediated substrate cleavage by membrane type 1 matrix metalloproteinase by newly developed mercaptosulphide inhibitors (2005), Biochem. J., 392, 527-536.
[Minond 2004] Minond, D.; Lauer-Fields, J.L.; Nagase, H.; Fields, G.B. Matrix metalloproteinase triple-helical peptidase activities are differentially regulated by substrate stability (2004), Biochemistry, 43, 11474-11481.
[Takino 2004] Takino, T.; Miyamori, H.; Watanabe, Y.; Yoshioka, K.; Seiki, M.; Sato, H. Membrane type 1 matrix metalloproteinase regulates collagen-dependent mitogen-activated protein/extracellular signal-related kinase activation and cell migration (2004), Cancer Res., 64, 1044-1049.
[Nisato 2005] Nisato, R.E.; Hosseini, G.; Sirrenberg, C.; Butler, G.S.; Crabbe, T.; Docherty, A.J.; Wiesner, M.; Murphy, G.; Overall, C.M.; Goodman, S.L.; Pepper, M.S. Dissecting the role of matrix metalloproteinases (MMP) and integrin alpha(v)beta3 in angiogenesis in vitro: absence of hemopexin C domain bioactivity, but membrane-Type 1-MMP and alpha(v)beta3 are critical (2005), Cancer Res., 65, 9377-9387.
[Hasebe 2006] Hasebe, T.; Hartman, R.; Matsuda, H.; Shi, Y.B. Spatial and temporal expression profiles suggest the involvement of gelatinase A and membrane type 1 matrix metalloproteinase in amphibian metamorphosis (2006), Cell Tissue Res., 324, 105-116.
[Deschamps 2005] Deschamps, A.M.; Yarbrough, W.M.; Squires, C.E.; Allen, R.A.; McClister, D.M.; Dowdy, K.B.; McLean, J.E.; Mingoia, J.T.; Sample, J.A.; Mukherjee, R.; Spinale, F.G. Trafficking of the membrane type-1 matrix metalloproteinase in ischemia and reperfusion: relation to interstitial membrane type-1 matrix metalloproteinase activity (2005), Circulation, 111, 1166-1174.
[Rozanov 2005] Rozanov, D.V.; Golubkov, V.S.; Strongin, A.Y. Membrane type-1 matrix metalloproteinase (MT1-MMP) protects malignant cells from tumoricidal activity of re-engineered anthrax lethal toxin (2005), Int. J. Biochem. Cell Biol., 37, 142-154.
[Sounni 2004] Sounni, N.E.; Roghi, C.; Chabottaux, V.; Janssen, M.; Munaut, C.; Maquoi, E.; Galvez, B.G.; Gilles, C.; Frankenne, F.; Murphy, G.; Foidart, J.M.; Noel, A. Up-regulation of vascular endothelial growth factor-A by active membrane-type 1 matrix metalloproteinase through activation of Src-tyrosine kinases (2004), J. Biol. Chem., 279, 13564-13574.
[Cao 2004] Cao, J.; Kozarekar, P.; Pavlaki, M.; Chiarelli, C.; Bahou, W.F.; Zucker, S. Distinct roles for the catalytic and hemopexin domains of membrane type 1-matrix metalloproteinase in substrate degradation and cell migration (2004), J. Biol. Chem., 279, 14129-14139.
[Munshi 2004] Munshi, H.G.; Wu, Y.I.; Mukhopadhyay, S.; Ottaviano, A.J.; Sassano, A.; Koblinski, J.E.; Platanias, L.C.; Stack, M.S. Differential regulation of membrane type 1-matrix metalloproteinase activity by ERK 1/2- and p38 MAPK-modulated tissue inhibitor of metalloproteinases 2 expression controls transforming growth factor-beta1-induced pericellular collagenolysis (2004), J. Biol. Chem., 279, 39042-39050.
[Tam 2004] Tam, E.M.; Moore, T.R.; Butler, G.S.; Overall, C.M. Characterization of the distinct collagen binding, helicase and cleavage mechanisms of matrix metalloproteinase 2 and 14 (gelatinase A and MT1-MMP): the differential roles of the MMP hemopexin c domains and the MMP-2 fibronectin type II modules in collage (2004), J. Biol. Chem., 279, 43336-43344.
[Wu 2004] Wu, Y.I.; Munshi, H.G.; Sen, R.; Snipas, S.J.; Salvesen, G.S.; Fridman, R.; Stack, M.S. Glycosylation broadens the substrate profile of membrane type 1 matrix metalloproteinase (2004), J. Biol. Chem., 279, 8278-8289.
[Savinov 2005] Savinov, A.Y.; Rozanov, D.V.; Golubkov, V.S.; Wong, F.S.; Strongin, A.Y. Inhibition of membrane type-1 matrix metalloproteinase by cancer drugs interferes with the homing of diabetogenic T cells into the pancreas (2005), J. Biol. Chem., 280, 27755-27758.
[Mazzone 2004] Mazzone, M.; Baldassarre, M.; Beznoussenko, G.; Giacchetti, G.; Cao, J.; Zucker, S.; Luini, A.; Buccione, R. Intracellular processing and activation of membrane type 1 matrix metalloprotease depends on its partitioning into lipid domains (2004), J. Cell Sci., 117, 6275-6287.
[Hwang 2006] Hwang, H.J.; Park, H.J.; Chung, H.J.; Min, H.Y.; Park, E.J.; Hong, J.Y.; Lee, S.K. Inhibitory effects of caffeic acid phenethyl ester on cancer cell metastasis mediated by the down-regulation of matrix metalloproteinase expression in human HT1080 fibrosarcoma cells (2006), J. Nutr. Biochem., 17, 356-362.
[Manase 2006] Manase, K.; Endo, T.; Chida, M.; Nagasawa, K.; Honnma, H.; Yamazaki, K.; Kitajima, Y.; Goto, T.; Kanaya, M.; Hayashi, T.; Mitaka, T.; Saito, T. Coordinated elevation of membrane type 1-matrix metalloproteinase and matrix metalloproteinase-2 expression in rat uterus during postpartum involution (2006), Reprod. Biol. Endocrinol., 4, 32.
[Bai 2005] Bai, S.X.; Wang, Y.L.; Qin, L.; Xiao, Z.J.; Herva, R.; Piao, Y.S. Dynamic expression of matrix metalloproteinases (MMP-2, -9 and -14) and the tissue inhibitors of MMPs (TIMP-1, -2 and -3) at the implantation site during tubal pregnancy (2005), Reproduction, 129, 103-113.
[Deschamps 2008] Deschamps, A.M.; Zavadzkas, J.; Murphy, R.L.; Koval, C.N.; McLean, J.E.; Jeffords, L.; Saunders, S.M.; Sheats, N.J.; Stroud, R.E.; Spinale, F.G. Interruption of endothelin signaling modifies membrane type 1 matrix metalloproteinase activity during ischemia and reperfusion (2008), Am. J. Physiol. Heart Circ. Physiol., 294, H875-H883.
[Atkinson 2007] Atkinson, J.J.; Toennies, H.M.; Holmbeck, K.; Senior, R.M. Membrane type 1 matrix metalloproteinase is necessary for distal airway epithelial repair and keratinocyte growth factor receptor expression after acute injury (2007), Am. J. Physiol. Lung Cell Mol. Physiol., 293, L600-L610.
[Wu 2007] Wu, Y.I.; Munshi, H.G.; Snipas, S.J.; Salvesen, G.S.; Fridman, R.; Stack, M.S. Activation-coupled membrane-type 1 matrix metalloproteinase membrane trafficking (2007), Biochem. J., 407, 171-177.
[Lee 2007] Lee, H.; Sodek, K.L.; Hwang, Q.; Brown, T.J.; Ringuette, M.; Sodek, J. Phagocytosis of collagen by fibroblasts and invasive cancer cells is mediated by MT1-MMP (2007), Biochem. Soc. Trans., 35, 704-706.
[Kudo 2007] Kudo, T.; Takino, T.; Miyamori, H.; Thompson, E.W.; Sato, H. Substrate choice of membrane-type 1 matrix metalloproteinase is dictated by tissue inhibitor of metalloproteinase-2 levels (2007), Cancer Sci., 98, 563-568.
[Arroyo 2007] Arroyo, A.G.; Genis, L.; Gonzalo, P.; Matias-Roman, S.; Pollan, A.; Galvez, B.G. Matrix metalloproteinases: new routes to the use of MT1-MMP as a therapeutic target in angiogenesis-related disease (2007), Curr. Pharm. Des., 13, 1787-1802.
[Alvarado 2008] Alvarado, J.; del Castillo, J.R.; Thomas, L.E. Modulation of membrane type 1 matrix metalloproteinase by LPS and gamma interferon bound to extracellular matrix in intestinal crypt cells (2008), Cytokine, 41, 155-161.
[Coyle 2008] Coyle, R.C.; Latimer, A.; Jessen, J.R. Membrane-type 1 matrix metalloproteinase regulates cell migration during zebrafish gastrulation: Evidence for an interaction with non-canonical Wnt signaling (2008), Exp. Cell Res., 314, 2150-2162.
[Itoh 2006a] Itoh, Y. MT1-MMP: a key regulator of cell migration in tissue (2006), IUBMB Life, 58, 589-596.
[Egawa 2006] Egawa, N.; Koshikawa, N.; Tomari, T.; Nabeshima, K.; Isobe, T.; Seiki, M. Membrane type 1 matrix metalloproteinase (MT1-MMP/MMP-14) cleaves and releases a 22-kDa extracellular matrix metalloproteinase inducer (EMMPRIN) fragment from tumor cells (2006), J. Biol. Chem., 281, 37576-37585.
[Sithu 2007] Sithu, S.D.; English, W.R.; Olson, P.; Krubasik, D.; Baker, A.H.; Murphy, G.; D'Souza, S.E. Membrane-type 1-matrix metalloproteinase regulates intracellular adhesion molecule-1 (ICAM-1)-mediated monocyte transmigration (2007), J. Biol. Chem., 282, 25010-25019.
[Basile 2007] Basile, J.R.; Holmbeck, K.; Bugge, T.H.; Gutkind, J.S. MT1-MMP controls tumor-induced angiogenesis through the release of semaphorin 4D (2007), J. Biol. Chem., 282, 6899-6905.
[Currie 2007] Currie, J.C.; Fortier, S.; Sina, A.; Galipeau, J.; Cao, J.; Annabi, B. MT1-MMP down-regulates the glucose 6-phosphate transporter expression in marrow stromal cells: a molecular link between pro-MMP-2 activation, chemotaxis, and cell survival (2007), J. Biol. Chem., 282, 8142-8149.
[Cao 2008] Cao, J.; Chiarelli, C.; Richman, O.; Zarrabi, K.; Kozarekar, P.; Zucker, S. Membrane type 1 matrix metalloproteinase induces epithelial-to-mesenchymal transition in prostate cancer (2008), J. Biol. Chem., 283, 6232-6240.
[Gioia 2007] Gioia, M.; Monaco, S.; Fasciglione, G.F.; Coletti, A.; Modesti, A.; Marini, S.; Coletta, M. Characterization of the mechanisms by which gelatinase A, neutrophil collagenase, and membrane-type metalloproteinase MMP-14 recognize collagen I and enzymatically process the two alpha-chains (2007), J. Mol. Biol., 368, 1101-1113.
[Lee 2006] Lee, H.; Overall, C.M.; McCulloch, C.A.; Sodek, J. A critical role for the membrane-type 1 matrix metalloproteinase in collagen phagocytosis (2006), Mol. Biol. Cell, 17, 4812-4826.
[Itoh 2006b] Itoh, Y.; Ito, N.; Nagase, H.; Evans, R.D.; Bird, S.A.; Seiki, M. Cell surface collagenolysis requires homodimerization of the membrane-bound collagenase MT1-MMP (2006), Mol. Biol. Cell, 17, 5390-5399.
[Langlois 2007] Langlois, S.; Nyalendo, C.; Di Tomasso, G.; Labrecque, L.; Roghi, C.; Murphy, G.; Gingras, D.; Beliveau, R. Membrane-type 1 matrix metalloproteinase stimulates cell migration through epidermal growth factor receptor transactivation (2007), Mol. Cancer Res., 5, 569-583.
[Ip 2007] Ip, Y.C.; Cheung, S.T.; Fan, S.T. Atypical localization of membrane type 1-matrix metalloproteinase in the nucleus is associated with aggressive features of hepatocellular carcinoma (2007), Mol. Carcinog., 46, 225-230.
[Barbolina 2008] Barbolina, M.V.; Stack, M.S. Membrane type 1-matrix metalloproteinase: substrate diversity in pericellular proteolysis (2008), Semin. Cell Dev. Biol., 19, 24-33.
[Zhang 2006] Zhang, W.; Matrisian, L.M.; Holmbeck, K.; Vick, C.C.; Rosenthal, E.L. Fibroblast-derived MT1-MMP promotes tumor progression in vitro and in vivo (2006), BMC Cancer, 6, 52.
[Barbolina 2007] Barbolina, M.V.; Adley, B.P.; Ariztia, E.V.; Liu, Y.; Stack, M.S. Microenvironmental regulation of membrane type 1 matrix metalloproteinase activity in ovarian carcinoma cells via collagen-induced EGR1 expression (2007), J. Biol. Chem., 282, 4924-4931.
[Schram 2008] Schram, K.; Wong, M.M.; Palanivel, R.; No, E.K.; Dixon, I.M.; Sweeney, G. Increased expression and cell surface localization of MT1-MMP plays a role in stimulation of MMP-2 activity by leptin in neonatal rat cardiac myofibroblasts (2008), J. Mol. Cell. Cardiol., 44, 874-881.
[Prinzen 2009] Prinzen, C.; Truembach, D.; Wurst, W.; Endres, K.; Postina, R.; Fahrenholz, F. Differential gene expression in ADAM10 and mutant ADAM10 transgenic mice (2009), BMC Genomics, 10, 66.
[Devy 2009] Devy, L.; Huang, L.; Naa, L.; Yanamandra, N.; Pieters, H.; Frans, N.; Chang, E.; Tao, Q.; Vanhove, M.; Lejeune, A.; van Gool, R.; Sexton, D.J.; Kuang, G.; Rank, D.; Hogan, S.; Pazmany, C.; Ma, Y.L.; Schoonbroodt, S.; Nixon, A.E.; Ladner, R.C.; Hoet, R.; Henderikx, P.; Tenhoor, C.; Rabbani, S.A.; Valentino, M. Selective inhibition of matrix metalloproteinase-14 blocks tumor growth, invasion, and angiogenesis (2009), Cancer Res., 69, 1517-1526.
[Park 2008] Park, J.H.; Park, S.M.; Park, S.H.; Cho, K.H.; Lee, S.T. Cleavage and functional loss of human apolipoprotein E by digestion of matrix metalloproteinase-14 (2008), Proteomics, 8, 2926-2935.
[Kolodziej 2010] Kolodziej, S.A.; Hockerman, S.L.; Boehm, T.L.; Carroll, J.N.; DeCrescenzo, G.A.; McDonald, J.J.; Mischke, D.A.; Munie, G.E.; Fletcher, T.R.; Rico, J.G.; Stehle, N.W.; Swearingen, C.; Becker, D.P. Orally bioavailable dual MMP-1/MMP-14 sparing, MMP-13 selective alpha-sulfone hydroxamates (2010), Bioorg. Med. Chem. Lett., 20, 3557-3560.
[Sato 2010] Sato, H.; Takino, T. Coordinate action of membrane-type matrix metalloproteinase -1 (MT1-MMP) and MMP-2 enhances pericellular proteolysis and invasion (2010), Cancer Sci., 101, 843-847.
[Feng 2010] Feng, M.; Cai, X.J.; Zhang, W.; Liu, X.L.; Chen, L.; Zhang, Y.; Zhang, M.X.; Zhang, M. Interleukin-6 enhances matrix metalloproteinase-14 expression via the RAF-mitogen-activated protein kinase kinase-extracellular signal-regulated kinase 1/2-activator protein-1 pathway (2010), Clin. Exp. Pharmacol. Physiol., 37, 162-166.
[Sounni 2010] Sounni, N.E.; Dehne, K.; van Kempen, L.; Egeblad, M.; Affara, N.I.; Cuevas, I.; Wiesen, J.; Junankar, S.; Korets, L.; Lee, J.; Shen, J.; Morrison, C.J.; Overall, C.M.; Krane, S.M.; Werb, Z.; Boudreau, N.; Coussens, L.M. Stromal regulation of vessel stability by MMP14 and TGFbeta (2010), Dis. Model. Mech., 3, 317-332.
[Laudanski 2010] Laudanski, P.; Swiatecka, J.; Kozlowski, L.; Lesniewska, M.; Wojtukiewicz, M.; Wolczynski, S. Increased serum level of membrane type 1-matrix metalloproteinase (MT1-MMP/MMP-14) in patients with breast cancer (2010), Folia Histochem. Cytobiol., 48, 101-103.
[Niiya 2009] Niiya, D.; Egawa, N.; Sakamoto, T.; Kikkawa, Y.; Shinkawa, T.; Isobe, T.; Koshikawa, N.; Seiki, M. Identification and characterization of Lutheran blood group glycoprotein as a new substrate of membrane-type 1 matrix metalloproteinase 1 (MT1-MMP): a systemic whole cell analysis of MT1-MMP-associating proteins in A431 cells (2009), J. Biol. Chem., 284, 27360-27369.
[Gawden-Bone 2010] Gawden-Bone, C.; Zhou, Z.; King, E.; Prescott, A.; Watts, C.; Lucocq, J. Dendritic cell podosomes are protrusive and invade the extracellular matrix using metalloproteinase MMP-14 (2010), J. Cell Sci., 123, 1427-1437.
[Liu 2010] Liu, G.; Atteridge, C.L.; Wang, X.; Lundgren, A.D.; Wu, J.D. The membrane type matrix metalloproteinase MMP14 mediates constitutive shedding of MHC class I chain-related molecule A independent of A disintegrin and metalloproteinases (2010), J. Immunol., 184, 3346-3350.
[Kaner 2009] Kaner, R.J.; Santiago, F.; Crystal, R.G. Up-regulation of alveolar macrophage matrix metalloproteinases in HIV1(+) smokers with early emphysema (2009), J. Leukoc. Biol., 86, 913-922.
[Chiu 2009] Chiu, H.C.; Lu, Y.T.; Chin, Y.T.; Tu, H.P.; Chiang, C.Y.; Gau, C.H.; Nieh, S.; Fu, E. Cyclosporine A inhibits the expression of membrane type-I matrix metalloproteinase in gingiva (2009), J. Periodontal Res., 44, 338-347.
[Cuadrado 2009] Cuadrado, E.; Rosell, A.; Penalba, A.; Slevin, M.; Alvarez-Sabin, J.; Ortega-Aznar, A.; Montaner, J. Vascular MMP-9/TIMP-2 and neuronal MMP-10 up-regulation in human brain after stroke: a combined laser microdissection and protein array study (2009), J. Proteome Res., 8, 3191-3197.
[Crispi 2009] Crispi, S.; Calogero, R.A.; Santini, M.; Mellone, P.; Vincenzi, B.; Citro, G.; Vicidomini, G.; Fasano, S.; Meccariello, R.; Cobellis, G.; Menegozzo, S.; Pierantoni, R.; Facciolo, F.; Baldi, A.; Menegozzo, M. Global gene expression profiling of human pleural mesotheliomas: identification of matrix metalloproteinase 14 (MMP-14) as potential tumour target (2009), PLoS ONE, 4, e7016.
[Itoh 2001] Itoh, Y.; Takamura, A.; Ito, N.; Maru, Y.; Sato, H.; Suenaga, N.; Aoki, T.; Seiki, M. Homophilic complex formation of MT1-MMP facilitates proMMP-2 activation on the cell surface and promotes tumor cell invasion (2001), EMBO J., 20, 4782-4793.
[Gioia 2010] Gioia, M.; Fasciglione, G.F.; Monaco, S.; Iundusi, R.; Sbardella, D.; Marini, S.; Tarantino, U.; Coletta, M. pH dependence of the enzymatic processing of collagen I by MMP-1 (fibroblast collagenase), MMP-2 (gelatinase A), and MMP-14 ectodomain (2010), J. Biol. Inorg. Chem., 15, 1219-1232.
[Hawinkels 2010] Hawinkels, L.J.; Kuiper, P.; Wiercinska, E.; Verspaget, H.W.; Liu, Z.; Pardali, E.; Sier, C.F.; ten Dijke, P. Matrix metalloproteinase-14 (MT1-MMP)-mediated endoglin shedding inhibits tumor angiogenesis (2010), Cancer Res., 70, 4141-4150.
[Koshikawa 2010] Koshikawa, N.; Mizushima, H.; Minegishi, T.; Iwamoto, R.; Mekada, E.; Seiki, M. Membrane type 1-matrix metalloproteinase cleaves off the NH2-terminal portion of heparin-binding epidermal growth factor and converts it into a heparin-independent growth factor (2010), Cancer Res., 70, 6093-6103.
[Koshikawa 2011] Koshikawa, N.; Mizushima, H.; Minegishi, T.; Eguchi, F.; Yotsumoto, F.; Nabeshima, K.; Miyamoto, S.; Mekada, E.; Seiki, M. Proteolytic activation of heparin-binding EGF-like growth factor by membrane-type matrix metalloproteinase-1 in ovarian carcinoma cells (2011), Cancer Sci., 102, 111-116.
[Shields 2011] Shields, M.A.; Dangi-Garimella, S.; Krantz, S.B.; Bentrem, D.J.; Munshi, H.G. Pancreatic cancer cells respond to type I collagen by inducing Snail expression to promote membrane type 1 matrix metalloproteinase-dependent collagen invasion (2011), J. Biol. Chem., 286, 10495-10504.
[Eisenach 2012] Eisenach, P.A.; Correa de Sampaio, P.; Murphy, G.; Roghi, C. Membrane-type 1 matrix metalloproteinase (MT1-MMP) ubiquitination at K581 increases cellular invasion through type-I collagen (2012), J. Biol. Chem., 287, 11533-11545.
[Nguyen 2011] Nguyen, H.L.; Zucker, S.; Zarrabi, K.; Kadam, P.; Schmidt, C.; Cao, J. Oxidative stress and prostate cancer progression are elicited by membrane-type 1 matrix metalloproteinase (2011), Mol. Cancer Res., 9, 1305-1318.
[Cork 2012] Cork, S.M.; Kaur, B.; Devi, N.S.; Cooper, L.; Saltz, J.H.; Sandberg, E.M.; Kaluz, S.; Van Meir, E.G. A proprotein convertase/MMP-14 proteolytic cascade releases a novel 40 kDa vasculostatin from tumor suppressor BAI1 (2012), Oncogene, 31, 5144-5152.
[Ogata 2014] Ogata, H.; Decaneto, E.; Grossman, M.; Havenith, M.; Sagi, I.; Lubitz, W.; Knipp, M. Crystallization and preliminary X-ray crystallographic analysis of the catalytic domain of membrane type 1 matrix metalloproteinase (2014), Acta Crystallogr. Sect. F, 70, 232-235.
[Yang 2013] Yang, C.; Zhu, L.; Xu, X.; Ning, T.; Ye, J.; Liu, L. Membrane type 1 matrix metalloproteinase induces an epithelial to mesenchymal transition and cancer stem cell-like properties in SCC9 cells (2013), BMC Cancer, 13, 171.
[Domoto 2012] Domoto, T.; Takino, T.; Guo, L.; Sato, H. Cleavage of hepatocyte growth factor activator inhibitor-1 by membrane-type MMP-1 activates matriptase (2012), Cancer Sci., 103, 448-454.
[Guo 2012] Guo, L.; Takino, T.; Endo, Y.; Domoto, T.; Sato, H. Shedding of kidney injury molecule-1 by membrane-type 1 matrix metalloproteinase (2012), J. Biochem., 152, 425-432.
[Woskowicz 2013] Woskowicz, A.M.; Weaver, S.A.; Shitomi, Y.; Ito, N.; Itoh, Y. MT-LOOP-dependent localization of membrane type I matrix metalloproteinase (MT1-MMP) to the cell adhesion complexes promotes cancer cell invasion (2013), J. Biol. Chem., 288, 35126-35137.
[Birukawa 2014] Birukawa, N.; Murase, K.; Sato, Y.; Kosaka, A.; Yoneda, A.; Nishita, H.; Fujita, R.; Nishimura, M.; Ninomiya, T.; Kajiwara, K.; Miyazaki, M.; Nakashima, Y.; Ota, S.; Murakami, Y.; Tanaka, Y.; Minomi, K.; Tamura, Y.; Niitsu, Y. Activated hepatic stellate cells are dependent on self-collagen, cleaved by membrane type 1 matrix metalloproteinase for their growth (2014), J. Biol. Chem., 289, 20209-20221.
[Ma 2014] Ma, J.; Tang, X.; Wong, P.; Jacobs, B.; Borden, E.C.; Bedogni, B. Noncanonical activation of Notch1 protein by membrane type 1 matrix metalloproteinase (MT1-MMP) controls melanoma cell proliferation (2014), J. Biol. Chem., 289, 8442-8449.
[Nishihara 2015] Nishihara, T.; Remacle, A.; Angert, M.; Shubayev, I.; Shiryaev, S.; Liu, H.; Dolkas, J.; Chernov, A.; Strongin, A.; Shubayev, V. Matrix metalloproteinase-14 both sheds cell surface neuronal glial antigen 2 (NG2) proteoglycan on macrophages and governs the response to peripheral nerve injury (2015), J. Biol. Chem., 290, 3693-3707.
[Tassone 2015] Tassone, E.; Valacca, C.; Mignatti, P. Membrane-type 1 matrix metalloproteinase downregulates fibroblast growth factor-2 binding to the cell surface and intracellular signaling (2015), J. Cell. Physiol., 230, 366-377.
[Sathyamoorthy 2015] Sathyamoorthy, T.; Tezera, L.B.; Walker, N.F.; Brilha, S.; Saraiva, L.; Mauri, F.A.; Wilkinson, R.J.; Friedland, J.S.; Elkington, P.T. Membrane type 1 matrix metalloproteinase regulates monocyte migration and collagen destruction in tuberculosis (2015), J. Immunol., 195, 882-889.
[Gaublomme 2014] Gaublomme, D.; Buyens, T.; De Groef, L.; Stakenborg, M.; Janssens, E.; Ingvarsen, S.; Porse, A.; Behrendt, N.; Moons, L. Matrix metalloproteinase 2 and membrane type 1 matrix metalloproteinase co-regulate axonal outgrowth of mouse retinal ganglion cells (2014), J. Neurochem., 129, 966-979.
[Assent 2015] Assent, D.; Bourgot, I.; Hennuy, B.; Geurts, P.; Noël, A.; Foidart, J.; Maquoi, E. A Membrane-type-1 matrix metalloproteinase (MT1-MMP) - discoidin domain receptor 1 axis regulates collagen-induced apoptosis in breast cancer cells (2015), PLoS ONE, 10, e116006.
[Li 2019] Li, X.; Ma, Z.; Wang, H.; Ren, L.; Zhang, D.; Liang, W.; Zhang, G.; Zhang, J.; Yu, D.; Fang, X. Screening, identification, and characterization of an affinity peptide specific to MT1-MMP and its application in tumor imaging (2019), Bioconjug. Chem., 30, 1507-1517 .
[Cuffaro 2019] Cuffaro, D.; Nuti, E.; Gifford, V.; Ito, N.; Camodeca, C.; Tuccinardi, T.; Nencetti, S.; Orlandini, E.; Itoh, Y.; Rossello, A. Design, synthesis and biological evaluation of bifunctional inhibitors of membrane type 1 matrix metalloproteinase (MT1-MMP) (2019), Bioorg. Med. Chem., 27, 196-207 .
[Decaneto 2015] Decaneto, E.; Suladze, S.; Rosin, C.; Havenith, M.; Lubitz, W.; Winter, R. Pressure and temperature effects on the activity and structure of the catalytic domain of human MT1-MMP (2015), Biophys. J., 109, 2371-2381 .
[Pahwa 2019] Pahwa, S.; Bhowmick, M.; Amar, S.; Cao, J.; Strongin, A.Y.; Fridman, R.; Weiss, S.J.; Fields, G.B. Characterization and regulation of MT1-MMP cell surface-associated activity (2019), Chem. Biol. Drug Des., 93, 1251-1264 .
[Feinberg 2016] Feinberg, T.Y.; Rowe, R.G.; Saunders, T.L.; Weiss, S.J. Functional roles of MMP14 and MMP15 in early postnatal mammary gland development (2016), Development, 143, 3956-3968 .
[de Vos 2018] de Vos, I.J.; Tao, E.Y.; Ming Ong, S.L.; Goggi, J.L.; Scerri, T.; Wilson, G.R.; Low, C.G.M.; Wong, A.S.W.; Grussu, D.; Stegmann, A.P.A.; van Geel, M.; Janssen, R.; Amor, D.J.; Bahlo, M.; Dunn, N.R.; Carney, T.J.; Lockhart, P.J.; Coull, B.J.; van Steensel, M.A.M. Functional analysis of a hypomorphic allele shows that MMP14 catalytic activity is the prime determinant of the Winchester syndrome phenotype (2018), Hum. Mol. Genet., 27, 2775-2788 .
[Majali-Martinez 2017] Majali-Martinez, A.; Velicky, P.; Pollheimer, J.; Knoefler, M.; Yung, H.W.; Burton, G.J.; Tabrizi-Wizsy, N.G.; Lang, U.; Hiden, U.; Desoye, G.; Dieber-Rotheneder, M. Endothelin-1 down-regulates matrix metalloproteinase 14 and 15 expression in human first trimester trophoblasts via endothelin receptor type B (2017), Hum. Reprod., 32, 46-54 .
[Fan 2016] Fan, L.; Liu, L.; Zhu, C.; Zhu, Q.; Lu, S.; Liu, P. MT1-MMP inhibits the activity of Bst-2 via their cytoplasmic domains dependent interaction (2016), Int. J. Mol. Sci., 17, 818 .
[Overland 2015] Overland, A.C.; Insel, P.A. Heterotrimeric G proteins directly regulate MMP14/membrane type-1 matrix metalloprotease. A novel mechanism for GPCR-EGFR transactivation (2015), J. Biol. Chem., 290, 9941-9947 .
[Majkowska 2017] Majkowska, I.; Shitomi, Y.; Ito, N.; Gray, N.S.; Itoh, Y. Discoidin domain receptor 2 mediates collagen-induced activation of membrane-type 1 matrix metalloproteinase in human fibroblasts (2017), J. Biol. Chem., 292, 6633-6643 .
[Sakr 2018] Sakr, M.; Li, X.-Y.; Sabeh, F.; Feinberg, T.Y.; Tesmer, J.J.G.; Tang, Y.; Weiss, S.J. Tracking the Cartoon mouse phenotype hemopexin domain-dependent regulation of MT1-MMP pericellular collagenolytic activity (2018), J. Biol. Chem., 293, 8113-8127 .
[Ikonomidis 2017] Ikonomidis, J.S.; Nadeau, E.K.; Akerman, A.W.; Stroud, R.E ; Mukherjee, R.; Jones, J.A. Regulation of membrane type-1 matrix metalloproteinase activity and intracellular localization in clinical thoracic aortic aneurysms (2017), J. Thorac. Cardiovasc. Surg., 153, 537-546 .
[Butler 2017] Butler, G.S.; Connor, A.R.; Sounni, N. E.; Eckhard, U.; Morrison, C.J.; Noel, A.; Overall, C.M. Degradomic and yeast 2-hybrid inactive catalytic domain substrate trapping identifies new membrane-type 1 matrix metalloproteinase (MMP14) substrates CCN3 (Nov) and CCN5 (WISP2) (2017), Matrix Biol., 59, 23-38 .
[Decaneto 2017] Decaneto, E.; Vasilevskaya, T.; Kutin, Y.; Ogata, H.; Grossman, M.; Sagi, I.; Havenith, M.; Lubitz, W.; Thiel, W.; Cox, N. Solvent water interactions within the active site of the membrane type I matrix metalloproteinase (2017), Phys. Chem. Chem. Phys., 19, 30316-30331 .
[Cerofolini 2016] Cerofolini, L.; Amar, S.; Lauer, J.L.; Martelli, T.; Fragai, M.; Luchinat, C.; Fields, G.B. Bilayer membrane modulation of membrane type 1 matrix metalloproteinase (MT1-MMP) structure and proteolytic activity (2016), Sci. Rep., 6, 29511 .
[Naseh 2016] Naseh, G.; Mohammadifard, M.; Mohammadifard, M. Upregulation of cyclin-dependent kinase 7 and matrix metalloproteinase-14 expression contribute to metastatic properties of gastric cancer (2016), IUBMB Life, 68, 799-805 .